ATP6V1B1: pathway-derived functional interactions
Reactome functional interaction network. Organism: Homo sapiens.

- ATP6V1B1 is acted on by [activation] CASTOR1, CASTOR2, FLCN, FNIP1, FNIP2, SAMTOR, SESN1, SESN2.
- ATP6V1B1 is functionally linked, without direction, to [activation, inhibition] DEPDC5, ITFG2, KICS2, KPTN, MIOS, NPRL2, NPRL3, SEC13, SEH1L, SZT2, WDR24, WDR59.
- ATP6V1B1 is functionally linked, without direction, to [same complex, shared input] ATP6AP1, MLST8, MTOR, RHEB, RPTOR, SLC38A9.
- ATP6V1B1 is functionally linked, without direction, to [same complex] ATP6V0A1, ATP6V0A2, ATP6V0A4, ATP6V0B, ATP6V0C, ATP6V0D1, ATP6V0D2, ATP6V0E1, ATP6V0E2, ATP6V1A, ATP6V1C1, ATP6V1C2, ATP6V1D, ATP6V1E1, ATP6V1E2, ATP6V1F, ATP6V1G1, ATP6V1G2, ATP6V1G3, ATP6V1H, LAMTOR1, LAMTOR2, LAMTOR3, LAMTOR4, LAMTOR5, RRAGA, RRAGB, RRAGC, RRAGD, TCIRG1.
- ATP6V1B1 is inhibited by (-) [inhibition] SH3BP4.